SH3 and PX domain-containing protein 2
KEGG ortholog K24032
Symbol: SH3PXD2

[Diseases]
  Frank-ter Haar syndrome (H01816)

[Functional classification]
  KEGG Orthology (KO) > Brite Hierarchies > Protein families: genetic information processing > Membrane trafficking
  Membrane trafficking > Others > NADPH oxidases (Nox) and associated proteins > Nox associated proteins

[Genes in model organisms]
  Homo sapiens (human): SH3PXD2B, SH3PXD2A
  Mus musculus (house mouse): Sh3pxd2a, Sh3pxd2b
  Rattus norvegicus (rat): Sh3pxd2b, Sh3pxd2a
  Danio rerio (zebrafish): sh3pxd2b, sh3pxd2aa, sh3pxd2ab

[References]
  Lock P et al. A new method for isolating tyrosine kinase substrates used to identify fish, an SH3 and PX domain-containing protein, and Src substrate. EMBO J 17:4346-57 (1998) PMID:9687503
  Hishida T et al. A novel gene, fad49, plays a crucial role in the immediate early stage of adipocyte differentiation via involvement in mitotic clonal expansion. FEBS J 275:5576-88 (2008) doi:10.1111/j.1742-4658.2008.06682.x
